EC 2.5.1.121: 5,10-dihydrophenazine-1-carboxylate 9-dimethylallyltransferase (BRENDA)
Reaction: dimethylallyl diphosphate + 5,10-dihydrophenazine-1-carboxylate = diphosphate + 9-(dimethylallyl)-5,10-dihydrophenazine-1-carboxylate
Class: Transferases > Transferring alkyl or aryl groups, other than methyl groups > Transferring alkyl or aryl groups, other than methyl groups (only sub-subclass identified to date)
Synonyms: 5,10-dihydrophenazine 1-carboxylate dimethylallyltransferase, dihydrophenazine-1-carboxylate dimethylallyltransferase, Ppzp

Protein:
- ppzP (C4PWA1); Streptomyces anulatus, Streptomyces anulatus 9663 [Saleh 2009]

Natural substrates and products:
- dimethylallyl diphosphate + 5,10-dihydrophenazine 1-carboxylate -> diphosphate + 5,10-dihydro-9-dimethylallylphenazine 1-carboxylate (the enzyme is involved in the biosynthesis of prenylated phenazines); Streptomyces anulatus, Streptomyces anulatus 9663 [Saleh 2009]

Substrates and products:
- dimethylallyl diphosphate + 5,10-dihydrophenazine 1-carboxylate -> diphosphate + 5,10-dihydro-9-dimethylallylphenazine 1-carboxylate (the enzyme is specific for both dimethylallyl diphosphate and 5,10-dihydrophenazine 1-carboxylate. No activity with geranyldiphosphate or other phenazine substrates, such as phenazine, phenazine 1-carboxylic acid methyl ester, N-methyl-phenazine, or pyocyanine (1-hydroxy-5-N-methyl-phenazine). No activity with 4-hydroxyphenylpyruvate 1,3-dihydroxynaphthalene, and 1,6-dihydroxynaphthalene. Reaction velocity with flaviolin is 0.5% compared to the activity with 5,10-dihydrophenazine 1-carboxylate); Streptomyces anulatus, Streptomyces anulatus 9663 [Saleh 2009]

Metals and ions:
- Ca2+ (100 mM MgCl2 increases product formation 1.5fold); Streptomyces anulatus [Saleh 2009]
- Mg2+ (the enzyme is independent of the presence of magnesium or other divalent cations. 50 mM MgCl2 increases product formation 1.5fold); Streptomyces anulatus [Saleh 2009]
- Na+ (500 mM, NaCl increases product formation 3fold); Streptomyces anulatus [Saleh 2009]

Activators (+):
- EDTA (10 mM, increases reaction velocity 1.5fold); Streptomyces anulatus [Saleh 2009]

Inhibitors (-):
- FeSO4 (10 mM, completely abolishes the formation of endophenazine A); Streptomyces anulatus [Saleh 2009]

KM:
- 0.035 mM for 5,10-dihydrophenazine 1-carboxylate (pH 7.5, 30°C); Streptomyces anulatus [Saleh 2009]
- 0.116 mM for dimethylallyl diphosphate (pH 7.5, 30°C); Streptomyces anulatus [Saleh 2009]

kcat:
- 0.435 s-1 for 5,10-dihydrophenazine 1-carboxylate (pH 7.5, 30°C); Streptomyces anulatus [Saleh 2009]

kcat/KM:
- 12.4 mM-1 s-1 for 5,10-dihydrophenazine 1-carboxylate (pH 7.5, 30°C); Streptomyces anulatus [Saleh 2009]

Function:
- malfunction (after inactivation of ppzP, only nonprenylated phenazine 1-carboxylic acid is formed); Streptomyces anulatus [Saleh 2009]
- physiological function (the enzyme is involved in the biosynthesis of prenylated phenazines); Streptomyces anulatus [Saleh 2009]

Subunits:
- x * 37000, SDS-PAGE; Streptomyces anulatus [Saleh 2009]
- x * 37138, calculated from sequence; Streptomyces anulatus [Saleh 2009]

Molecular weight:
- 37000 Da (x * 37000, SDS-PAGE); Streptomyces anulatus [Saleh 2009]
- 37138 Da (x * 37138, calculated from sequence); Streptomyces anulatus [Saleh 2009]

pH optimum:
- 7.5; Streptomyces anulatus [Saleh 2009]

pH range:
- 5-9.5 (pH 5.0: about 50% of maximal activity, ph 9.5: about 50% of maximal activity); Streptomyces anulatus [Saleh 2009]

Cloning:
- heterologous expression in Streptomyces coelicolor M512; Streptomyces anulatus [Saleh 2009]

Names used:
- 5,10-dihydrophenazine 1-carboxylate dimethylallyltransferase; Streptomyces anulatus [Saleh 2009]
- dihydrophenazine-1-carboxylate dimethylallyltransferase; Streptomyces anulatus [Saleh 2009]
- Ppzp; Streptomyces anulatus [Saleh 2009]

References:
[Saleh 2009] Saleh, O.; Gust, B.; Boll, B.; Fiedler, H.P.; Heide, L. Aromatic prenylation in phenazine biosynthesis: dihydrophenazine-1-carboxylate dimethylallyltransferase from Streptomyces anulatus (2009), J. Biol. Chem., 284, 14439-14447.